Pathway figure: Schematic of the miR-27a-3p/GATA6/VEGFA/VEGFR2 signaling pathway in pancreatic carcinoma
Paper: Upregulated miR-27a-3p Indicates a Poor Prognosis in Pancreatic Carcinoma Patients and Promotes the Angiogenesis and Migration by Epigenetic Silencing of GATA6 and Activating VEGFA/VEGFR2 Signaling Pathway. Xuefeng Rao, et al. Onco Targets Ther. 2019;12:11241-11254. PMC6927607, F7
Candidate Homo sapiens genes, from OCR of the figure and alias matching: KDR, GATA6, VEGFA
